N-HH ligand not bound to PTC receptor complex

Organism: Drosophila melanogaster
Source: Reactome R-DME-209446

Spatzle (SPZ) dimer binding leads to Toll (TL) receptor homodimerisation and activation.
References, PMID: 14556242

Part of: Hedgehog pathway
Child pathways:
- Assembly of the CI containing complexes (followed by: Ubiquitination and proteolysis of phosphorylated CI)
- Ubiquitination and proteolysis of phosphorylated CI

Steps in order:

Reaction 1: CI75 transports from the cytosol to the nucleus
Inputs: CI75 [cytosol]
Outputs: CI75 [nucleoplasm]
Truncated Cubitus Interruptus (CI75) translocates from the cytosol to the nucleus.
References, PMID: 9215627
Follows, from another pathway: Ubiquitinated and phosphorylated CI is partially degraded by the proteasome complex (in Ubiquitination and proteolysis of phosphorylated CI)
Next: step 2

Reaction 2: CI75 inhibits transcription
Inputs: CI75
Outputs: CI75
Takes place in: nucleoplasm
Upon arrival in the nucleus, truncated Cubitus Interruptus (CI75) represses transcription. Sensitive target genes include hh and dpp, but not ptc and repression depends on direct DNA-binding sites for CI75.
References, PMID: 10862738, 10102270, 9215627

Members (sub-pathways included) (65): Apc, Apc2, Axn, CkIIalpha, CkIIbeta, CkIalpha, Cul1, Dsor1, Pka-C1, Pp2A-29B, Prosalpha1, Prosalpha2, Prosalpha4, Prosalpha5, Prosalpha6, Prosalpha7, Prosbeta1, Prosbeta2, Prosbeta3, Prosbeta4, Prosbeta5, Prosbeta6, Prosbeta7, Raf, Roc1a, RpL40, RpS27A, Rpn1, Rpn10, Rpn11, Rpn12, Rpn2, Rpn3, Rpn5, Rpn6, Rpn7, Rpn8, Rpn9, Rpt1, Rpt2, Rpt3, Rpt4, Rpt5, Rpt6, Sem1, SkpA, Su(fu), Ubi-p63E, Uch-L5, Usp14, arm, ave, ci, cnk, cos, dco, eff, fu, ksr, mnd, mts, par-1, sgg, slmb, tws